# GAN mutation
KEGG variant 8139v1, Homo sapiens
Type: Loss of function
Gene: GAN  gigaxonin isoform 1

[Variations]
  mutations; OmimVar: 605379

[Networks]
  Cytoskeleton in neurons (nt06541)

[Diseases]
  Giant axonal neuropathy (H01259)

[References]
  Chen PH et al. Gigaxonin glycosylation regulates intermediate filament turnover and may impact giant axonal neuropathy etiology or treatment. JCI Insight 5:127751 (2020) PMID:31944090
